# Tucidinostat (JAN/USAN/INN)
KEGG drug D10993
Also called: Hiyasta (TN)

## Properties
  Formula: C22H19FN4O2
  Exact mass: 390.1492
  Mol weight: 390.41

## Efficacy
  Antineoplastic, Histone deacetylase inhibitor

## Targets
  CD244
  CD8
  HDAC1
  HDAC2
  HDAC3
  HDAC10

## Pathways of the targets
  Cell cycle (hsa04110)
  Notch signaling pathway (hsa04330)
  Hematopoietic cell lineage (hsa04640)
  Natural killer cell mediated cytotoxicity (hsa04650)
  T cell receptor signaling pathway (hsa04660)
  Pathways in cancer (hsa05200)

## Class
  Antineoplastic
  DG03133  Histone deacetylase inhibitor

## Classification
  Anatomical Therapeutic Chemical (ATC) classification > L ANTINEOPLASTIC AND IMMUNOMODULATING AGENTS > L01 ANTINEOPLASTIC AGENTS > L01X OTHER ANTINEOPLASTIC AGENTS > L01XH Histone deacetylase (HDAC) inhibitors > L01XH06 Tucidinostat
  Therapeutic category of drugs in Japan > 4  Agents affecting cellular function > 42  Antineoplastics > 429  Miscellaneous > 4291  Other Antitumors
  Drug groups > Antineoplastic > DG03133  Histone deacetylase inhibitor
  Target-based classification of drugs > Cell surface molecules and ligands > Other cell surface molecules > CD molecules > CD8
  Target-based classification of drugs > Cell surface molecules and ligands > Other cell surface molecules > CD molecules > CD244
  Target-based classification of drugs > Enzymes > Hydrolases (EC3) > Histone deacetylase > HDAC1
  Target-based classification of drugs > Enzymes > Hydrolases (EC3) > Histone deacetylase > HDAC2
  Target-based classification of drugs > Enzymes > Hydrolases (EC3) > Histone deacetylase > HDAC3
  Target-based classification of drugs > Enzymes > Hydrolases (EC3) > Histone deacetylase > HDAC10
  New drug approvals in Japan [br08318.html] > Drugs with new active ingredients
  New drug approvals in the USA, Europe and Japan [br08328.html] > Approval dates by FDA, EMA and PMDA

## Comment
  Therapeutic category: 4291
  ATC code: L01XH06
  Product: D10993<JP>

## Cross-references
  CAS: 1616493-44-7
  PubChem: 342581833
